Eukaryotic transcription initiation
Drosophila melanogaster pathway, WikiPathways WP177
Classified as: RNA polymerase II transcription initiation pathway; RNA polymerase III transcription initiation pathway; RNA polymerase I transcription initiation pathway

In eukaryotes, RNA polymerase, and therefore the initiation of transcription, requires the presence of a core promoter sequence in the DNA. RNA polymerase is able to bind to core promoters in the presence of various specific transcription factors. The most common type of core promoter in eukaryotes is a short DNA sequence known as a TATA box. The TATA box, as a core promoter, is the binding site for a transcription factor known as TATA binding protein (TBP), which is itself a subunit of another transcription factor, called Transcription Factor II D (TFIID). After TFIID binds to the TATA box via the TBP, five more transcription factors and RNA polymerase combine around the TATA box in a series of stages to form a preinitiation complex. One transcription factor, DNA helicase, has helicase activity and so is involved in the separating of opposing strands of double-stranded DNA to provide access to a single-stranded DNA template. However, only a low, or basal, rate of transcription is driven by the preinitiation complex alone. Other proteins known as activators and repressors, along with any associated coactivators or corepressors, are responsible for modulating transcription rate.

Source: Wikipedia)

How the pathway is wired:
- 3 -- 3
- 3 -- 5
- 5 -- 5
- 5 -- 3
- dsDNA leads to 5
- TATA -- 3
- TATA -- 5

Also drawn, without a connecting line: Taf5; TfIIB; Cdk7; Taf6; Tfb1; Taf7; GTF2H2; TfIIEalpha; RpI1 (Polr1A); RpII215 (Polr2A); POLR2K; RpIII128 (Polr3B); TAF9; Tfb4; TfIIEbeta; RpI135 (Polr1B); RpII140 (Polr2B); Rpb8 (Polr2H); POLR3D; Ilk; Tfb2 (mrn); POLR1D; RpII33 (Polr2C); RpII15 (Polr2I); Sin (Polr3E); Taf12; hay; Polr1e; Rpb5 (Polr2E); Rpb11 (Polr2J); CG7339 (Polr3H); TfIIA-S; Taf13; Xpd; RpII18 (Polr2F); CG33785 (Polr3K); CycH; Rpb7 (Polr2G); TfIIFbeta; Mat1; Tbp

Members (40): Polr2B, TfIIEalpha, Polr1B, Tbp, Polr2A, Polr3E, Polr1E, CycH, Polr3B, TfIIEbeta, Polr3H, Polr2H, Taf7, Xpd, Polr1D, Taf12, Polr2I, Taf6, Tfb4, Ilk, Mat1, TfIIFbeta, Polr2E, Polr2K, Cdk7, Polr3K, Taf9, Polr1A, mrn, Polr2G, Polr3D, TfIIA-S, Tfb1, Taf5, Taf13, TfIIB, Polr2C, hay, Polr2F, Polr2J

Diagram labels: Transcription Initiation Factors (TIFs); TFIID; TFIIB; TFIIH; RNA polymerase I; RNA polymerase II; RNA polymerase III; (large ribosomal RNAs); (mRNA, snRNPs); (small stable RNAs); TFIIE; TFIIA; TFIIF; TATA Box binding; protein; RNA pol II; Gene Regulatory Proteins; (recognize surface DNA geometry); TATA; Steps 1) TBP binds TATA box; Steps 2) Association of TIFs and RNA polymerase; Steps 3) DNA melting by association with TFIIH; Steps 4) Transcription elongation by NTPs; Steps 5) RNA elongation with CDT phosphorylation
References:
- Lemon B et al. (2000) Orchestrated response: a symphony of transcription factors for gene control. Genes Dev. PMID 11040209
- Lee TI et al. (1998) Regulation of gene expression by TBP-associated proteins. Genes Dev. PMID 9585500